MNXR156287: Exit of 12-hydroxy tacrolimus into portal blood

Reaction: 12-HT or M-VI, 12-hydroxy tacrolimus (MNXM744401) [side 1] = 12-HT or M-VI, 12-hydroxy tacrolimus (MNXM744401) [side 2]
Mass and charge balanced. Transport between compartments.
Compounds:
- 12-HT or M-VI, 12-hydroxy tacrolimus (MNXM744401; biggM:12htacr), C44H69NO13, charge 0, SMILES C=CCC1/C=C(\C)CC(C)CC(OC)C(O)C(OC)C2OC(O)(C(=O)C2C)C(=O)N2CCCCC2C(=O)OC(C(C)=CC2CCC(O)C(OC)C2)C(C)C(O)CC1=O

The same reaction in each source database:
- BiGG 12HTACRitr: 12-HT or M-VI, 12-hydroxy tacrolimus [cytosol] = 12-HT or M-VI, 12-hydroxy tacrolimus [endoplasmic reticulum]
- BiGG 12HTACRtep (Exit of 12-hydroxy tacrolimus into portal blood): 12-HT or M-VI, 12-hydroxy tacrolimus [extracellular] = 12-HT or M-VI, 12-hydroxy tacrolimus [cytosol]
- BiGG EX_12htacr_e (Exchange reaction for 12-hydroxy tacrolimus in intestinal lumen): 12-HT or M-VI, 12-hydroxy tacrolimus [model boundary] = 12-HT or M-VI, 12-hydroxy tacrolimus [extracellular]
